Sugar (cpd28198) in ModelSEED biochemistry

MetaCyc Sugar

Formed in:
- H2O + Glycosyl-N-acylsphingosine <=> Ceramides + Sugar (rxn19867, EC 3.2.1.62)
- H2O + Thioglucosides <=> Sugar + Thiols (rxn25945, EC 3.2.1.147)
- H2O + Sugar-Phosphate <=> Phosphate + Sugar (rxn27258, EC 3.1.3.23)
- H+ [outside] + Sugar [outside] <=> H+ [inside] + Sugar [inside] (rxn29532)
- Sugar [outside] <=> Sugar [inside] (rxn29882)
Consumed in:
- Protein-3-phospho-L-histidines + Sugar <=> Protein-Histidines + Sugar-Phosphate (rxn17677, EC 2.7.1.69)